# Calca
Organism: Mus musculus
Protein name: Calcitonin gene-related peptide 1

Receptors in cell-cell communication lists:
- Calcr (Calcitonin receptor): listed by Baccin 2020, Cain 2020, CellTalkDB, ConnectomeDB2025, LIANA mouse consensus, NicheNet v1, OmniPath ligrecextra, Skelly 2018, Yuzwa 2016; inferred from the human pair; stimulation; secreted ligand; curators' verdict: not expressed; PMID 2158663, 10342886, 11023820, 11033437, 12565884, 16531504, 7588285, 9487987, 38603770, 14722252, 15692146, 6148938, 1331173, 35324283, 26125036
- Calcrl (Calcitonin gene-related peptide type 1 receptor): listed by Baccin 2020, Cain 2020, CellTalkDB, ConnectomeDB2025, LIANA mouse consensus, NicheNet v1, OmniPath ligrecextra, Skelly 2018, Yuzwa 2016; inferred from the human pair; stimulation; secreted ligand; curators' verdict: not expressed; PMID 32219216, 12234182, 14668209, 8626685, 9620797, 10347248, 11693189, 17145710, 12196113, 3001670, 30209400, 27784654, 23597562, 16293613, 33602864
- Ramp1 (Receptor activity-modifying protein 1): listed by Baccin 2020, Cain 2020, ConnectomeDB2025, Ding 2016, LIANA mouse consensus, NicheNet v1, OmniPath ligrecextra, Skelly 2018; inferred from the human pair; stimulation; secreted ligand; curators' verdict: not expressed; PMID 11023820, 12234182, 12565884, 14722252, 15692146, 16531504, 18599553, 26125036, 30139742, 9620797, 38603770, 30209400, 11693189, 33602864, 11033437, 12529937
- Ramp2 (Receptor activity-modifying protein 2): listed by Baccin 2020, Cain 2020, ConnectomeDB2025, Ding 2016, LIANA mouse consensus, NicheNet v1, OmniPath ligrecextra, Skelly 2018; inferred from the human pair; predicted; stimulation; secreted ligand; curators' verdict: not expressed; PMID 16531504, 11033437, 15692146, 26423127, 35324283, 9620797, 12565884, 14722252, 11693189, 30139742
- Ramp3 (Receptor activity-modifying protein 3): listed by ConnectomeDB2025, LIANA mouse consensus, NicheNet v1, OmniPath ligrecextra; inferred from the human pair; predicted; stimulation; PMID 12565884, 14722252, 15692146, 18599553, 30139742, 11033437, 10347248, 26423127, 11693189
- Adrb2 (Beta-2 adrenergic receptor): listed by LIANA mouse consensus, NicheNet v1, OmniPath ligrecextra; predicted; PMID 32196115
- Adrb3 (Beta-3 adrenergic receptor): listed by LIANA mouse consensus, NicheNet v1, OmniPath ligrecextra; predicted; PMID 32196115
- Gpr20 (G protein-coupled receptor 20): listed by LIANA mouse consensus, NicheNet v1, OmniPath ligrecextra; predicted; PMID 32196115
- Pth1r (Parathyroid hormone/parathyroid hormone-related peptide receptor): listed by LIANA mouse consensus, NicheNet v1, OmniPath ligrecextra; predicted; PMID 32196115
- Tshr (Thyrotropin receptor): listed by LIANA mouse consensus, NicheNet v1, OmniPath ligrecextra; predicted; PMID 32196115
- Vipr1 (Vasoactive intestinal polypeptide receptor 1): listed by LIANA mouse consensus, NicheNet v1, OmniPath ligrecextra; predicted; PMID 32196115
- Adcyap1r1 (Pituitary adenylate cyclase-activating polypeptide type I receptor): listed by LIANA mouse consensus, NicheNet v1; predicted
- Crcp (DNA-directed RNA polymerase III subunit RPC9): listed by ConnectomeDB2025, Ding 2016; PMID 22315449
- Gpr84 (G protein-coupled receptor 84): listed by LIANA mouse consensus, NicheNet v1; predicted
- A0A0R4J100: listed by OmniPath ligrecextra; PMID 32196115
- Adora2a (Adenosine receptor A2a): listed by NicheNet v1; predicted
- Adora2b (Adenosine receptor A2b): listed by NicheNet v1; predicted
- Adrb1 (Beta-1 adrenergic receptor): listed by NicheNet v1; predicted
- Avpr2 (Vasopressin V2 receptor): listed by NicheNet v1; predicted
- Calcr+Ramp1: listed by CellChatDB v2; CALC signalling; secreted signaling; PMID 30741933, 18599553
- Calcr+Ramp2: listed by CellChatDB v2; CALC signalling; secreted signaling; PMID 30741933, 18599553
- Calcr+Ramp3: listed by CellChatDB v2; CALC signalling; secreted signaling; PMID 30741933, 18599553
- Crhr1 (Corticotropin-releasing hormone receptor 1): listed by NicheNet v1; predicted
- Crhr2 (Corticotropin-releasing hormone receptor 2): listed by NicheNet v1; predicted
- Drd1 (Dopamine receptor D1): listed by NicheNet v1; predicted
- Drd5 (Dopamine receptor D5): listed by NicheNet v1; predicted
- Fshr (Follicle-stimulating hormone receptor): listed by NicheNet v1; predicted
- Gcgr (Glucagon receptor): listed by NicheNet v1; predicted
- Ghrhr (Growth hormone-releasing hormone receptor): listed by NicheNet v1; predicted
- Gipr (Gastric inhibitory polypeptide receptor): listed by NicheNet v1; predicted
- Glp1r (Glucagon-like peptide 1 receptor): listed by NicheNet v1; predicted
- Glp2r (Glucagon-like peptide 2 receptor): listed by NicheNet v1; predicted
- Gpbar1 (G protein-coupled bile acid receptor 1): listed by NicheNet v1; predicted
- Gpr15 (G protein-coupled receptor 15): listed by NicheNet v1; predicted
- Gpr150 (Probable G protein-coupled receptor 150): listed by NicheNet v1; predicted
- Gpr176 (G protein-coupled receptor 176): listed by NicheNet v1; predicted
- Gpr25 (C-X-C chemokine receptor GPR25): listed by NicheNet v1; predicted
- Gpr27 (Probable G protein-coupled receptor 27): listed by NicheNet v1; predicted
- Gpr45 (Protein carrier GPR45): listed by NicheNet v1; predicted
- Gpr83 (G protein-coupled receptor 83): listed by NicheNet v1; predicted
- Hrh2 (Histamine H2 receptor): listed by NicheNet v1; predicted
- Htr4 (5-hydroxytryptamine receptor 4): listed by NicheNet v1; predicted
- Htr6 (5-hydroxytryptamine receptor 6): listed by NicheNet v1; predicted
- Htr7 (5-hydroxytryptamine receptor 7): listed by NicheNet v1; predicted
- Lhcgr (Lutropin-choriogonadotropic hormone receptor): listed by NicheNet v1; predicted
- Mc1r (Melanocyte-stimulating hormone receptor): listed by NicheNet v1; predicted
- Mc2r (Adrenocorticotropic hormone receptor): listed by NicheNet v1; predicted
- Mc3r (Melanocortin receptor 3): listed by NicheNet v1; predicted
- Mc4r (Melanocortin receptor 4): listed by NicheNet v1; predicted
- Mc5r (Melanocortin receptor 5): listed by NicheNet v1; predicted
- Npsr1 (Neuropeptide S receptor): listed by NicheNet v1; predicted
- Ptgdr (Prostaglandin D2 receptor): listed by NicheNet v1; predicted
- Ptger2 (Prostaglandin E2 receptor EP2 subtype): listed by NicheNet v1; predicted
- Ptger4 (Prostaglandin E2 receptor EP4 subtype): listed by NicheNet v1; predicted
- Ptgir (Prostacyclin receptor): listed by NicheNet v1; predicted
- Pth2r (Parathyroid hormone 2 receptor): listed by NicheNet v1; predicted
- Rxfp1 (Relaxin receptor 1): listed by NicheNet v1; predicted
- Rxfp2 (Relaxin receptor 2): listed by NicheNet v1; predicted
- Sctr (Secretin receptor): listed by NicheNet v1; predicted
- Taar1 (Trace amine-associated receptor 1): listed by NicheNet v1; predicted
- Vipr2 (Vasoactive intestinal polypeptide receptor 2): listed by NicheNet v1; predicted